Organism: Alcanivorax borkumensis (strain ATCC 700651 / DSM 11573 / NCIMB 13689 / SK2)

Sub-pathway: ADP-L-glycero-beta-D-manno-heptose from D-glycero-beta-D-manno-heptose 7-phosphate
Step 1 of 4: Bifunctional protein HldE, gene hldE (ABO_2290), UniProt Q0VM60, EC 2.7.1.167, 2.7.7.70
  D-glycero-beta-D-manno-heptose 7-phosphate + ATP = D-glycero-beta-D-manno-heptose 1,7-bisphosphate + ADP + H(+) [RHEA:27473]
  D-glycero-beta-D-manno-heptose 1-phosphate + ATP + H(+) = ADP-D-glycero-beta-D-manno-heptose + diphosphate [RHEA:27465]
  Evidence for the pathway: by sequence model
Step 3 of 4: Bifunctional protein HldE, gene hldE (ABO_2290), UniProt Q0VM60, EC 2.7.1.167, 2.7.7.70
  D-glycero-beta-D-manno-heptose 7-phosphate + ATP = D-glycero-beta-D-manno-heptose 1,7-bisphosphate + ADP + H(+) [RHEA:27473]
  D-glycero-beta-D-manno-heptose 1-phosphate + ATP + H(+) = ADP-D-glycero-beta-D-manno-heptose + diphosphate [RHEA:27465]
  Function: Catalyzes the phosphorylation of D-glycero-D-manno-heptose 7-phosphate at the C-1 position to selectively form D-glycero-beta-D-manno-heptose-1,7-bisphosphate.
  Function: Catalyzes the ADP transfer from ATP to D-glycero-beta-D-manno-heptose 1-phosphate, yielding ADP-D-glycero-beta-D-manno-heptose.
  Evidence for the pathway: by sequence model

Pathway: ADP-L-glycero-beta-D-manno-heptose biosynthesis (nucleotide-sugar biosynthesis) in Alcanivorax borkumensis (strain ATCC 700651 / DSM 11573 / NCIMB 13689 / SK2).
